Relations of Homo sapiens SENP8 in Comparative Toxicogenomics Database, through Pathway Commons
Gene-to-gene relations here were derived automatically, often by joining two papers through a shared chemical. They need not mean that one gene acts on the other.

SENP8 has its expression controlled by NOG [PMID 27188386].
SENP8 is affected by CGP 52608 [PMID 28238834]; Delta(9)-tetrahydrocannabinol [PMID 29691375]; cisplatin [PMID 27392435]; copper(II) sulfate [PMID 19549813]; cyclosporin A [PMID 20106945]; dorsomorphin [PMID 27188386]; doxorubicin [PMID 29803840]; ethyl methanesulfonate [PMID 23649840]; formaldehyde [PMID 23649840]; methyl methanesulfonate [PMID 23649840, 26011545]; methylmercury chloride [PMID 28001369]; sodium arsenite [PMID 34032870]; testosterone [PMID 33359661]; trichostatin A [PMID 24935251, 26272509, 27188386]; valproic acid [PMID 24383497, 26272509, 27188386, 28001369, 29154799]; vorinostat [PMID 27188386].
SENP8 is in a complex with RORA.